MNXR193500: reaction in the MetaNetX namespace

Reaction: UDP + alpha-D-Glc-(1->4)-alpha-D-GalNAc-(1->3)-alpha-D-GlcNAc-PP-undecaprenol + H(+) = alpha-D-GalNAc-(1->3)-alpha-D-GlcNAc-PP-Und + UDP-alpha-D-glucose
Mass and charge balanced.
Compounds:
- UDP (MNXM1102128; chebi:58223), C9H11N2O12P2, charge -3, SMILES O=C1C=CN([C@@H]2O[C@H](COP(=O)([O-])OP(=O)([O-])[O-])[C@@H](O)[C@H]2O)C(=O)N1
- alpha-D-Glc-(1->4)-alpha-D-GalNAc-(1->3)-alpha-D-GlcNAc-PP-undecaprenol (MNXM1132537; metacycM:CPD-23798), C77H126N2O22P2, charge -2, SMILES CC(=O)N[C@H]1[C@@H](O[C@H]2[C@H](O)[C@@H](CO)O[C@H](OP(=O)([O-])OP(=O)([O-])OC/C=C(/C)CC/C=C(/C)CC/C=C(/C)CC/C=C(/C)CC/C=C(/C)CC/C=C(/C)CC/C=C(/C)CC/C=C(/C)CC/C=C(/C)CC/C=C(/C)CCC=C(C)C)[C@@H]2NC(C)=O)O[C@H](CO)[C@H](O[C@H]2O[C@H](CO)[C@@H](O)[C@H](O)[C@H]2O)[C@@H]1O
- H(+) (MNXM1; mnx:PROTON), H, charge 1, SMILES [H+]
- alpha-D-GalNAc-(1->3)-alpha-D-GlcNAc-PP-Und (MNXM1132532; metacycM:CPD-23792), C71H116N2O17P2, charge -2, SMILES CC(=O)N[C@H]1[C@@H](O[C@H]2[C@H](O)[C@@H](CO)O[C@H](OP(=O)([O-])OP(=O)([O-])OC/C=C(/C)CC/C=C(/C)CC/C=C(/C)CC/C=C(/C)CC/C=C(/C)CC/C=C(/C)CC/C=C(/C)CC/C=C(/C)CC/C=C(/C)CC/C=C(/C)CCC=C(C)C)[C@@H]2NC(C)=O)O[C@H](CO)[C@H](O)[C@@H]1O
- UDP-alpha-D-glucose (MNXM1364019; chebi:58885), C15H22N2O17P2, charge -2, SMILES O=C1C=CN([C@@H]2O[C@H](COP(=O)([O-])OP(=O)([O-])O[C@H]3O[C@H](CO)[C@@H](O)[C@H](O)[C@H]3O)[C@@H](O)[C@H]2O)C(=O)N1
EC numbers: 2.4.1

The same reaction in each source database:
- MetaCyc RXN-21890: UDP-alpha-D-glucose + alpha-D-GalNAc-(1->3)-alpha-D-GlcNAc-PP-Und => UDP + alpha-D-Glc-(1->4)-alpha-D-GalNAc-(1->3)-alpha-D-GlcNAc-PP-undecaprenol + H+
